General biosynthetic pathway for selected metabolites as obtained from the KEGG database
Metabolomic Analysis and Mode of Action of Metabolites of Tea Tree Oil Involved in the Suppression of Botrytis cinerea. Jiayu Xu, et al. Front Microbiol. 2017;8:1017. PMC5459894, F3

General biosynthetic pathway for selected metabolites as obtained from the KEGG database. Metabolites in red denote metabolites that are relatively more abundant in the TTO-treated sample, while metabolites in blue denote metabolites that are relatively less abundant.
